Ortholog: signal recognition particle receptor subunit alpha
KEGG ortholog K13431
Symbol: SRPR

Pathways:
Protein export (map03060)

Functional classification:
KEGG Orthology (KO) > Brite Hierarchies > Protein families: signaling and cellular processes > Secretion system
Secretion system > Sec (secretion) system > Eukaryotic Sec-SRP protein

Genes in model organisms:
Homo sapiens (human): SRPRA
Mus musculus (house mouse): Srpra
Drosophila melanogaster (fruit fly): SrpRalpha
Caenorhabditis elegans (nematode): F38A1.8
Saccharomyces cerevisiae (budding yeast): SRP101
Arabidopsis thaliana (thale cress): AT4G30600
Rattus norvegicus (rat): Srpra
Danio rerio (zebrafish): srpra
Schizosaccharomyces pombe (fission yeast): srp101
Oryza sativa japonica (Japanese rice): 4345847

Cross-references:
COG: COG0552
TC: 3.A.5.8

References:
Pool MR. Getting to the membrane: how is co-translational protein targeting to the endoplasmic reticulum regulated? Biochem Soc Trans 31:1232-7 (2003) doi:10.1042/bst0311232
Lang S et al. Different effects of Sec61alpha, Sec62 and Sec63 depletion on transport of polypeptides into the endoplasmic reticulum of mammalian cells. J Cell Sci 125:1958-69 (2012) doi:10.1242/jcs.096727
